AVPR2: pathway-derived functional interactions
Reactome functional interaction network. Organism: Homo sapiens.

- AVPR2 is acted on by [catalysis, same complex, shared input] GNAS, GNB1, GNG2.
- AVPR2 is acted on by [catalysis, shared input] ADORA2B.
- AVPR2 is acted on by [catalysis] GRK2, GRK3.
- AVPR2 is functionally linked, without direction, to [same complex, shared input] AAK1, ACTR2, ACTR3, AMPH, AP2A1, AP2A2, AP2B1, AP2M1, AP2S1, ARPC1A, ARPC2, ARPC3, ARPC4, ARPC5, ARRB1, ARRB2, AVP, BIN1, CLTA, CLTB, CLTC, CLTCL1, CTTN, DNAJC6, DNM2, FCHO1, FCHO2, FNBP1, FNBP1L, GAK, GAPVD1, HIP1, HIP1R, HSPA8, ITSN1, NECAP1, OCRL, PACSIN2, PIK3C2A, RAB5A, REPS1, SGIP1, SH3GL2, SNX9, SYNJ1, SYNJ2, TRIP10, WASL.
- AVPR2 is inhibited by (-) [inhibition, same complex, shared input] EPS15.
- AVPR2 is inhibited by (-) [inhibition] EPN1, EPN2, UBQLN2.